Caption: Prolonged alcohol exposure (1 h) to isolated axonemes results in the transient production of oxidants, which drive desensitization of protein kinase A (PKA) to cAMP, preventing stimulation of dynein. The oxidant-generating (OGS) system (hypoxanthine + xanthine oxidase; XO) produces H2O2, which mimics the effect of prolonged alcohol exposure to blunt cAMP-dependent stimulation of CBF. The antioxidant thioredoxin (Trx) reverses both alcohol-mediated and OGS-mediated blunting of cAMP-dependent CBF stimulation.
Paper: Loss of cAMP-dependent stimulation of isolated cilia motility by alcohol exposure is oxidant dependent. Michael E. Price, et al. Alcohol. ;80:91-98. PMC6597318, F6
Pathway figure: Loss of cAMP-dependent stimulation of isolated cilia motility by alcohol exposure is oxidant dependent
